Calcium regulation in cardiac cell
Organism: Bos taurus. WikiPathways WP1043.
This pathway was inferred from Homo sapiens pathway WP536 (r95108)] with a 98.0% conversion rate.
Classified as: calcium/calcium-mediated signaling pathway; cardiac muscle cell; cardiovascular system disease

Calcium is a common signaling mechanism, as once it enters the cytoplasm it exerts allosteric regulatory affects on many enzymes and proteins. Calcium can act in signal transduction after influx resulting from activation of ion channels or as a second messenger caused by indirect signal transduction pathways such as G protein-coupled receptors. Movement of calcium ions from the extracellular compartment to the intracellular compartment alters membrane depolarisation. This is seen in the heart, during the plateau phase of ventricular contraction. In this example, calcium acts to maintain depolarisation of the heart.

Source: Wikipedia

Interactions:
- Ca²⁺ leads to Ca²⁺ (with CACNA1B, CACNA1D)
- Epinephrine leads to Adrenergic Receptor
- Na⁺ leads to G alpha i/o/z (with CHRM4, CHRM2)
- G alpha i/o/z leads to (KCNJ3, KCNJ5)
- G alpha i/o/z leads to ANXA6
- Acetylcholine leads to M1 Muscarinic Receptor
- ADRA1D leads to GNAQ (inhibited by arrestin/GRK)
- ADRA1D leads to G
- ADRB3 leads to GNAS (inhibited by arrestin/GRK)
- GNAS leads to Adenylyl Cyclases
- GNAS leads to G bg
- Adenylyl Cyclases leads to cAMP (also taking part, side not shown in the drawing: ATP)
- cAMP leads to Protein Kinase A
- Protein Kinase A inhibits IP3 Receptors
- K⁺ leads to K⁺ (with (KCNJ3, KCNJ5))
- PLCB3 leads to PIP2
- PIP2 leads to IP3
- PIP2 leads to DAG
- IP3 leads to (CASQ1, CASQ2, CALR) (stimulated by (ITPR2, ITPR1, ITPR3))
- IP3 leads to IP4
- IP3 leads to IP3 Receptors (dashed line)
- (CASQ1, CASQ2, CALR) leads to Ca²⁺ (stimulated by (ITPR2, ITPR1, ITPR3))
- IP4 leads to IP3 Receptors
- K⁺ leads to K⁺ (with KCNB1)
- (CASQ1, CALR, Ca²⁺) <-> Ca²⁺ (also taking part, side not shown in the drawing: (CASQ1, CASQ2, CALR))
- Ca²⁺ stimulates (RYR2, RYR1, RYR3)
- (RYR2, RYR1, RYR3) leads to Ca²⁺
- FKBP1A (LOC526524) leads to FKBP12 (promoted by Protein Kinase A)
- Na⁺ leads to Na⁺ (promoted by Na+/K+ ATPase (ATP1A4, ATP1B1, FXYD2, ATP1B2, ATP1B3))
- PLN + ATP leads to PLN {P} + ADP (promoted by CaM kinase, Protein Kinase A)
- Na⁺ leads to Na⁺ (promoted by (SLC8A1, SLC8A3))
- Ca²⁺ + ATP leads to Ca²⁺ + (Pi, ADP) (with (ATP2A3, ATP2A2))
- Ca²⁺ + ATP leads to Ca²⁺ + (Pi, ADP) (promoted by (ATP2B1, ATP2B3, ATP2B2))
- Ca²⁺ <-> Ca²⁺ (with Connexin)
- Ca²⁺ leads to Ca²⁺
- Ca²⁺ leads to Ca²⁺ (stimulated by (CACNB1, CACNB3))
- Ca²⁺ leads to Ca²⁺ (promoted by (SLC8A1, SLC8A3))
- K⁺ leads to K⁺ (promoted by Na+/K+ ATPase (ATP1A4, ATP1B1, FXYD2, ATP1B2, ATP1B3))
- Membrane Depolarization leads to (CACNB1, CACNB3)

Also drawn, without a connecting line: beta Arrestin (ARRB2, ARRB1); PLN {P}; GNAI1; GNAI2; GNAI3; GNAO1; GNAZ; GJA1; GJA8; GJB1; GJA3; GJD2; GJB2; GJA4; GJA9; GJB3; GJA5; GJC2; GJB4; GJC1; GJB5; GJB6

Genes and proteins (148): CACNB1, CALM1, CAMK2G, RYR2, RGS6, ADCY4, GNG2, ADCY1, CAMK2A, PRKCB, CACNA1E, GNG13, RGS1, ATP2B1, PRKACA, GNAI2, ATP2A3, ATP2B3, GJA5, PLCB3, ADRA1A, GNB4, PLN, RGS20, GJA9, CALM2, PRKACB, RYR1, CAMK4, ADCY5, PKIB, ARRB2, RGS10, ADRA1D, ADRB1, RGS14, CACNA1S, CHRM4, CHRM2, CACNA1C, GJC1, KCNB1, ADCY2, GJA1, ITPR2, PRKAR1B, CACNA1D, CAMK2D, GNB3, CACNA1A, KCNJ3, RGS5, YWHAB, GNB5, KCNJ5, YWHAZ, YWHAH, GJA3, ITPR1, ATP2B2, GJB3, GJB4, SFN, PRKD1, GNG12, GNAQ, GNG11, PRKCD, GNG7, GJB6, GNAI3, PRKCE, RGS18, RGS7, GRK5, GNG8, PKIA, RYR3, ITPR3, ADCY8, CHRM1, RGS19, ADRA1B, LOC526524, GJB1, GJA8, RGS17, CASQ1, ADCY3, YWHAE, ANXA6, GNA11, GNG5, ADCY9, RGS16, SLC8A1, YWHAQ, ADCY7, GNAZ, ADRB3, GJB5, CALR, RGS11, GNGT1, PRKCZ, PRKAR1A, GNB2, PKIG, RGS4, PRKCH, PRKAR2B, PRKCQ, GNG3, PRKCA, GJC2, GNB1, CASQ2, GNAO1, SLC8A3, ATP2A2, RGS2, ARRB1, GNAS, GJB2, CACNA1B, GNAI1, CHRM3, RGS9, CHRM5, CAMK2B, GJA4, GNG4, YWHAG, CAMK1, CACNB3, PRKCG, ADCY6, GRK4, PRKAR2A, ADRB2, RGS3, GJD2, GRK6, ATP1A4, ATP1B1, FXYD2, ATP1B2, ATP1B3

Metabolites: ATP (CAS 1927-31-7), Epinephrine (HMDB0000068), Na⁺ (HMDB0000588), Acetylcholine (CAS 51-84-3), Pi (HMDB0001429), IP4 (CHEBI:16783), DAG, IP3 (Chemspider 388562), ADP (CAS 58-64-0), K⁺ (HMDB0000586), Ca²⁺ (HMDB0000464), cAMP (PubChem-compound 6076), PIP2 (HMDB0010032), ADP (HMDB0001341)

Diagram labels: L-Type Ca2+ Channel; beta gamma; Repolarization; Sarcoplasmic Reticulum; Cytosol; IP3 Receptors; Na+/Ca2+ Exchanger; Dihydropyridine-Sensitive; G alpha i/o/z; Gap Junctions (Connexins)
Notes on components:
- ADCY4: There is no SwissProt entry for a full-length sequence in mouse. This EST is from the Affymetrix Murine6500 chip.
- ADCY5: There is no SwissProt entry for a full-length sequence in mouse. This EST is from the Affymetrix Murine6500 chip.
- DAG: DAG = aspartate-alanine-glycine
- ADCY2: There is no SwissProt entry for a full-length sequence in mouse. This EST is from the Affymetrix Murine6500 chip.
- YWHAZ: PMID: 9861170 PMID: 1317796
- PRKCE: This EST is listed on the Affymetrix Murine6500 chip. The SwissProt entry name is KPCE MOUSE.
References:
- Marks AR (2003) Calcium and the heart: a question of life and death. J Clin Invest. PMID 12618512